Tspear (MGI:MGI:2671932)
GO-CAM causal activity model. Organism: Mus musculus.

Annotated activities:
- Tspear has no recorded molecular function [GO_REF:0000015]
- Tspear acts causally upstream of or within sensory perception of sound [GO_REF:0000008]
Other statements:
- Tspear (located in ciliary membrane) [PMID 22678063]